Organism: Escherichia coli O17:K52:H18 (strain UMN026 / ExPEC)

Sub-pathway: (R)-pantoate from 3-methyl-2-oxobutanoate
Step 1 of 2: 3-methyl-2-oxobutanoate hydroxymethyltransferase, gene panB (ECUMN_0132), UniProt B7N804, EC 2.1.2.11
  (6R)-5,10-methylene-5,6,7,8-tetrahydrofolate + 3-methyl-2-oxobutanoate + H2O = 2-dehydropantoate + (6S)-5,6,7,8-tetrahydrofolate [RHEA:11824]
  Cofactors: Mg(2+)
  Location: Cytoplasm
  Evidence for the pathway: by sequence model

Sub-pathway: beta-alanine from L-aspartate
Step 1 of 1: Aspartate 1-decarboxylase, gene panD (ECUMN_0129), UniProt B7N801, EC 4.1.1.11
  L-aspartate + H(+) = beta-alanine + CO2 [RHEA:19497]
  Cofactors: pyruvate
  Location: Cytoplasm
  Function: Catalyzes the pyruvoyl-dependent decarboxylation of aspartate to produce beta-alanine.
  Evidence for the pathway: by sequence model

Sub-pathway: (R)-pantothenate from (R)-pantoate and beta-alanine
Step 1 of 1: Pantothenate synthetase, gene panC (ECUMN_0131), UniProt B7N803, EC 6.3.2.1
  (R)-pantoate + beta-alanine + ATP = (R)-pantothenate + AMP + diphosphate + H(+) [RHEA:10912]
  Location: Cytoplasm
  Function: Catalyzes the condensation of pantoate with beta-alanine in an ATP-dependent reaction via a pantoyl-adenylate intermediate.
  Evidence for the pathway: by sequence model

Pathway: (R)-pantothenate biosynthesis (cofactor biosynthesis) in Escherichia coli O17:K52:H18 (strain UMN026 / ExPEC).
